Syringic acid
KEGG compound C10833
Also called: Syringate; 4-Hydroxy-3,5-dimethoxybenzoate; Gallic acid 3,5-dimethyl ether

Properties
Formula: C9H10O5
Exact mass: 198.0528
Mol weight: 198.17

Reactions
Syringic acid + Tetrahydrofolate <=> 3-O-Methylgallate + 5-Methyltetrahydrofolate (R09270, EC 2.1.1.-)

Pathways
Aminobenzoate degradation (map00627)
Microbial metabolism in diverse environments (map01120)

Classification
Dietary phytochemicals [br08012.html] > Flavonoids

Cross-references
CAS: 530-57-4
PubChem: 13016
ChEBI: 68329
KNApSAcK: C00002674
PDB-CCD: IJP[PDBj]
J-GLOBAL: J11.712I
